SUZ12 (SUZ12 polycomb repressive complex 2 subunit)
Homo sapiens, TRRUST v2

Content: regulatory links found by sentence-based text mining and checked by hand

Repressed targets (2):
- SNAI2 (snail family transcriptional repressor 2): PMID 23836662
- TWIST1 (twist family bHLH transcription factor 1): PMID 23836662

Targets, direction not stated (2):
- HOXA9 (homeobox A9): PMID 15225548
- IGF2 (insulin like growth factor 2): PMID 23962719
